Pereira2018 - Genome-scale metabolic model for Actinobacillus succinogenes 130Z (BioModels MODEL1804130001): Reactions with no subsystem (part 3 of 5)
Organism: Actinobacillus succinogenes
652 reactions and 535 genes.

235. Murein polymerizing transglycosylase 2 (three linked units) (MPTG2)
   Two linked disacharide pentapeptide murein units (uncrosslinked, middle of chain) + Undecaprenyl-diphospho-N-acetylmuramoyl-(N-acetylglucosamine)-L-alanyl-D-glutamyl-meso-2,6-diaminopimeloyl-D-alanyl-D-alanine -> H+ + di-trans,poly-cis-Undecaprenyl diphosphate + Three linked disacharide pentapeptide murein units (uncrosslinked, middle of chain)  (cytosol)
   Genes: ((((((Asuc_1028 or Asuc_1938) or Asuc_0700) or Asuc_0769) or Asuc_0808) or Asuc_1172) or Asuc_1456) or Asuc_0693

236. Murein crosslinking transpeptidase 1A:(A2pm->D-ala) (MCTP2App)
   Three linked disacharide pentapeptide murein units (uncrosslinked, middle of chain) -> 2 D-Alanine + Three disacharide linked murein units (pentapeptide crosslinked tetrapeptide (A2pm->D-ala) tetrapeptide corsslinked tetrapeptide (A2pm->D-ala)) (middle of chain)  (cytosol)
   Genes: ((((((((Asuc_0700 or Asuc_0769) or Asuc_0808) or Asuc_1172) or Asuc_1456) or Asuc_0693) or Asuc_1028) or Asuc_1938) or Asuc_1323) or Asuc_1818

237. Murein D,D-carboxypeptidase (murein5px4px4p) (MDDCP2pp), EC 3.4.16.4
   H2O + Three disacharide linked murein units (pentapeptide crosslinked tetrapeptide (A2pm->D-ala) tetrapeptide corsslinked tetrapeptide (A2pm->D-ala)) (middle of chain) -> D-Alanine + Three disacharide linked murein units (tetrapeptide crosslinked tetrapeptide (A2pm->D-ala) & tetrapeptide corsslinked tetrapeptide (A2pm->D-ala)) (middle of chain)  (cytosol)
   Genes: ((((((Asuc_0700 or Asuc_0769) or Asuc_0808) or Asuc_1172) or Asuc_1456) or Asuc_0693) or Asuc_1323) or Asuc_1818

238. undecaprenyl-diphosphate phosphohydrolase (UDCPDP), EC 3.6.1.27
   H2O + di-trans,poly-cis-Undecaprenyl diphosphate -> di-trans,poly-cis-Undecaprenyl phosphate + Orthophosphate  (cytosol)
   Genes: Asuc_1485

239. Chorismate pyruvate-lyase (amino-accepting) (ANS), EC 4.1.3.27
   Chorismate + L-Glutamine -> L-Glutamate + Pyruvate + Anthranilate  (cytosol)
   Genes: Asuc_1272 or Asuc_1271

240. 5-phosphoribosylamine:diphosphate phospho-alpha-D-ribosyltransferase (glutamate-amidating) (GLUPRT), EC 2.4.2.14
   H2O + L-Glutamine + 5-Phospho-alpha-D-ribose 1-diphosphate -> L-Glutamate + 5-Phosphoribosylamine + Diphosphate  (cytosol)
   Genes: Asuc_1708

241. 5-Phospho-D-ribosylamine:glycine ligase (ADP-forming) (PRAGSr), EC 6.3.4.13
   5-Phosphoribosylamine + Glycine + ATP -> 5'-Phosphoribosylglycinamide + ADP + Orthophosphate  (cytosol)
   Genes: Asuc_1148

242. hydrogen-carbonate:L-glutamine amido-ligase (ADP-forming, carbamate-phosphorylating) (CBPS), EC 6.3.5.5
   H2O + L-Glutamine + 2 ATP + Carbonic acid -> L-Glutamate + Carbamoyl phosphate + 2 ADP + Orthophosphate  (cytosol)
   Genes: (Asuc_0101 or Asuc_0545) or Asuc_0546

243. carbamoyl-phosphate:L-aspartate carbamoyltransferase (ASPCT), EC 2.1.3.2
   Carbamoyl phosphate + L-Aspartate -> N-Carbamoyl-L-aspartate + Orthophosphate  (cytosol)

244. (S)-dihydroorotate amidohydrolase (DHORTS), EC 3.5.2.3
   (S)-Dihydroorotate + H2O <-> N-Carbamoyl-L-aspartate  (cytosol)

245. Carbamoyl-phosphate:L-ornithine carbamoyltransferase (OCBT), EC 2.1.3.3
   Carbamoyl phosphate + L-Ornithine <-> L-Citrulline + Orthophosphate  (cytosol)
   Genes: Asuc_1509

246. L-Citrulline:L-aspartate ligase (AMP-forming) (ARGSS), EC 6.3.4.5
   L-Citrulline + L-Aspartate + ATP -> AMP + Diphosphate + N-(L-Arginino)succinate  (cytosol)
   Genes: Asuc_0985

247. 2-(Nomega-L-arginino)succinate arginine-lyase (fumarate-forming) (ARGSL), EC 4.3.2.1
   N-(L-Arginino)succinate -> Fumarate + L-Arginine  (cytosol)
   Genes: Asuc_0253

248. (S)-malate hydro-lyase (fumarate-forming) (FUM), EC 4.2.1.2
   (S)-Malate <-> Fumarate + H2O  (cytosol)
   Genes: Asuc_0956

249. Fumarate reductase (FRD3), EC 1.3.99.1
   Fumarate + 2-Demethylmenaquinol 8 -> 2-Demethylmenaquinone + Succinate  (cytosol)
   Genes: ((Asuc_1813 or Asuc_1814) or Asuc_1815) or Asuc_1816

250. Succinate:CoA ligase (ADP-forming) (SUCOAS), EC 6.2.1.5
   Succinate + ATP + CoA <-> ADP + Orthophosphate + Succinyl-CoA  (cytosol)
   Genes: Asuc_1564 or Asuc_1565

251. succinate:menaquinone oxidoreductase (FRD2), EC 1.3.5.4
   Fumarate + Menaquinol -> Menaquinone + Succinate  (cytosol)
   Genes: ((Asuc_1815 or Asuc_1816) or Asuc_1813) or Asuc_1814

252. protoporphyrinogen IX:menaquinone oxidoreductase (PPPG9OX), EC 1.3.5.3
   Protoporphyrinogen IX + 3 Menaquinone -> Protoporphyrin + 3 Menaquinol  (cytosol)
   Genes: Asuc_0513

253. DHORDHmq, EC 1.3.5.2
   (S)-Dihydroorotate + Menaquinone <-> Orotate + Menaquinol  (cytosol)
   Genes: Asuc_1385

254. Orotidine-5'-phosphate:diphosphate phospho-alpha-D-ribosyl-transferase (ORPT), EC 2.4.2.10
   Orotate + 5-Phospho-alpha-D-ribose 1-diphosphate -> Diphosphate + Orotidine 5'-phosphate  (cytosol)
   Genes: Asuc_0421

255. orotidine-5'-phosphate carboxy-lyase (UMP-forming) (OMPDC), EC 4.1.1.23
   Orotidine 5'-phosphate -> CO2 + UMP  (cytosol)
   Genes: Asuc_1548

256. protoheme ferro-lyase (protoporphyrin-forming) (FCLT), EC 4.99.1.1
   Protoporphyrin + Fe2+ <-> 2 H+ + Heme  (cytosol)
   Genes: Asuc_1562

257. N6-(1,2-dicarboxyethyl)AMP AMP-lyase (fumarate-forming) (ADSL1r), EC 4.3.2.2
   N6-(1,2-Dicarboxyethyl)-AMP <-> AMP + Fumarate  (cytosol)
   Genes: Asuc_0027

258. UTP:L-glutamine amido-ligase (ADP-forming) (CTPS2), EC 6.3.4.2
   UTP + H2O + L-Glutamine + ATP -> L-Glutamate + ADP + Orthophosphate + CTP  (cytosol)
   Genes: Asuc_2052

259. CTP: 2-C-Methyl-D-erythritol 4-phosphate cytidylyltransferase (MEPCT), EC 2.7.7.60
   2-C-Methyl-D-erythritol 4-phosphate + CTP <-> Diphosphate + 4-(Cytidine 5'-diphospho)-2-C-methyl-D-erythritol  (cytosol)
   Genes: Asuc_2032

260. ATP:4-(Cytidine 5'-diphospho)-2-C-methyl-D-erythritol 2-phosphotransferase (CDPMEK), EC 2.7.1.148
   4-(Cytidine 5'-diphospho)-2-C-methyl-D-erythritol + ATP -> ADP + 2-Phospho-4-(cytidine 5'-diphospho)-2-C-methyl-D-erythritol  (cytosol)
   Genes: Asuc_1751

261. 2-Phospho-4-(cytidine 5'-diphospho)-2-C-methyl-D-erythritol CMP-lyase (cyclizing) (MECDPS), EC 4.6.1.12
   2-Phospho-4-(cytidine 5'-diphospho)-2-C-methyl-D-erythritol <-> 2-C-Methyl-D-erythritol 2,4-cyclodiphosphate + CMP  (cytosol)
   Genes: Asuc_2031

262. (E)-4-hydroxy-3-methylbut-2-en-1-yl-diphosphate:oxidized ferredoxin oxidoreductase (hydrating) (H2MB4PS), EC 1.17.7.1
   2 Reduced ferredoxin + 2-C-Methyl-D-erythritol 2,4-cyclodiphosphate <-> H2O + 2 Oxidized ferredoxin + 1-Hydroxy-2-methyl-2-butenyl 4-diphosphate  (cytosol)
   Genes: Asuc_2027

263. hydrogen:ferredoxin oxidoreductase (FDXNH)
   2 Oxidized ferredoxin + Hydrogen -> 2 Reduced ferredoxin + 2 H+  (cytosol)
   Genes: (((Asuc_1278 or Asuc_1277) or Asuc_1279) or Asuc_1281) or Asuc_1280

264. Ferredoxin:NADP+ oxidoreductase (FDRy)
   2 Reduced ferredoxin + NADP+ + H+ <-> NADPH + 2 Oxidized ferredoxin  (cytosol)
   Genes: (((Asuc_1278 or Asuc_1277) or Asuc_1279) or Asuc_1281) or Asuc_1280

265. dimethyallyl diphosphate:NADP+ oxidoreductase (DMPPSy), EC 1.17.1.2
   NADPH + H+ + 1-Hydroxy-2-methyl-2-butenyl 4-diphosphate -> Dimethylallyl diphosphate + H2O + NADP+  (cytosol)
   Genes: Asuc_1874

266. Dimethylallyl-diphosphate:isopentenyl-diphosphate dimethylallyltranstransferase (DMATT), EC 2.5.1.1
   Isopentenyl diphosphate + Dimethylallyl diphosphate -> Geranyl diphosphate + Diphosphate  (cytosol)
   Genes: Asuc_1373

267. Geranyl-diphosphate:isopentenyl-diphosphate geranyltrans-transferase (GRTT), EC 2.5.1.10
   Isopentenyl diphosphate + Geranyl diphosphate -> Diphosphate + trans,trans-Farnesyl diphosphate  (cytosol)
   Genes: Asuc_1373

268. (2E,6E)-farnesyl-diphosphate:isopentenyl-diphosphate farnesyltranstransferase (adding 5 isopentenyl units) (OCTDPS), EC 2.5.1.90
   5 Isopentenyl diphosphate + trans,trans-Farnesyl diphosphate -> 5 Diphosphate + all-trans-Octaprenyl diphosphate  (cytosol)
   Genes: Asuc_0916

269. (2E,6E)-farnesyl-diphosphate:isopentenyl-diphosphate cistransferase (adding 8 isopentenyl units) (UDCPDPS), EC 2.5.1.31
   8 Isopentenyl diphosphate + trans,trans-Farnesyl diphosphate -> 8 Diphosphate + di-trans,poly-cis-Undecaprenyl diphosphate  (cytosol)
   Genes: Asuc_1967

270. isopentenyl-diphosphate:NAD(P)+ oxidoreductase (IPDPSy), EC 1.17.1.2
   NADPH + H+ + 1-Hydroxy-2-methyl-2-butenyl 4-diphosphate -> Isopentenyl diphosphate + H2O + NADP+  (cytosol)
   Genes: Asuc_1874

271. di-trans,poly-cis-decaprenyl-diphosphate:isopentenyl-diphosphate undecaprenylcistransferase (UPPSYN)
   Isopentenyl diphosphate + di-trans,poly-cis-Decaprenyl diphosphate -> Diphosphate + di-trans,poly-cis-Undecaprenyl diphosphate  (cytosol)
   Genes: Asuc_1967

272. Dimethylallyl diphosphate + NAD+ + H2O <=> 1-Hydroxy-2-methyl-2-butenyl 4-diphosphate + NADH + H+ (DMPPS), EC 1.17.1.2
   NADH + H+ + 1-Hydroxy-2-methyl-2-butenyl 4-diphosphate -> Dimethylallyl diphosphate + H2O + NAD+  (cytosol)
   Genes: Asuc_1874

273. isopentenyl-diphosphate:NAD+ oxidoreductase (IPDPS), EC 1.17.1.2
   NADH + H+ + 1-Hydroxy-2-methyl-2-butenyl 4-diphosphate -> Isopentenyl diphosphate + H2O + NAD+  (cytosol)
   Genes: Asuc_1874

274. CDP-diacylglycerol synthetase (n-C181) (DASYN181), EC 2.7.7.41
   1,2-dioctadec-11-enoyl-sn-glycerol 3-phosphate + CTP -> Diphosphate + CDP-1,2-dioctadec-11-enoylglycerol  (cytosol)
   Genes: Asuc_1966

275. CDP-diacylglycerol synthetase (n-C161) (DASYN161), EC 2.7.7.41
   1,2-dihexadec-9-enoyl-sn-glycerol 3-phosphate + CTP -> Diphosphate + CDP-1,2-dihexadec-9-enoylglycerol  (cytosol)
   Genes: Asuc_1966

276. CDP-diacylglycerol synthetase (n-C160) (DASYN160), EC 2.7.7.41
   1,2-dihexadecanoyl-sn-glycerol 3-phosphate + CTP -> Diphosphate + CDP-1,2-dihexadecanoylglycerol  (cytosol)
   Genes: Asuc_1966

277. CTP diphosphohydrolase (diphosphate-forming) (NTPP4), EC 3.6.1.8
   H2O + CTP -> Diphosphate + CMP  (cytosol)
   Genes: Asuc_0054

278. 2'-Deoxyuridine 5'-triphosphate:oxydized-thioredoxin 2'-oxidoreductase (RNTR3), EC 1.17.4.2
   CTP + Thioredoxin -> dCTP + Thioredoxin disulfide + H2O  (cytosol)
   Genes: Asuc_1407

279. DNA, EC 2.7.7.7
   0.828 dCTP + 0.828 dGTP + 11.04 H2O + 0.79553 dATP + 11.04 ATP + 0.79553 dTTP -> 3.24706 Diphosphate + 11.04 ADP + 11.04 Orthophosphate + 11.04 H+ + DNA  (cytosol)
   Genes: ((((((((Asuc_0002 or Asuc_0021) or Asuc_0746) or Asuc_0875) or Asuc_0932) or Asuc_0971) or Asuc_1058) or Asuc_1452) or Asuc_1862) or Asuc_1866

280. dCTP aminohydrolase (DCTPD), EC 3.5.4.13
   dCTP + H2O -> NH4+ + dUTP  (cytosol)
   Genes: Asuc_0872

281. dUTP nucleotidohydrolase (DUTPDP), EC 3.6.1.19, 3.6.1.23
   H2O + dUTP -> dUMP + Diphosphate  (cytosol)
   Genes: Asuc_0011 or Asuc_1872

282. 5,10-Methylenetetrahydrofolate:dUMP C-methyltransferase (TMDS), EC 2.1.1.45
   dUMP + 5,10-Methylenetetrahydrofolate -> Dihydrofolate + dTMP  (cytosol)
   Genes: Asuc_0725

283. Thymidylate 5'-phosphohydrolase (NTD5), EC 3.1.3.5
   H2O + dTMP -> Thymidine + Orthophosphate  (cytosol)
   Genes: Asuc_1925

284. ATP:thymidine 5'-phosphotransferase (TMDK1), EC 2.7.1.21
   Thymidine + ATP -> ADP + dTMP  (cytosol)
   Genes: Asuc_2065

285. ATP:dTMP phosphotransferase (DTMPK), EC 2.7.4.9
   ATP + dTMP -> dTDP + ADP  (cytosol)
   Genes: Asuc_1867

286. ATP:dTDP phosphotransferase (NDPK4), EC 2.7.4.6
   dTDP + ATP -> ADP + dTTP  (cytosol)
   Genes: Asuc_0834

287. dTTP:alpha-D-glucose-1-phosphate thymidylyltransferase (G1PTT), EC 2.7.7.24
   D-Glucose 1-phosphate + dTTP <-> Diphosphate + dTDP-glucose  (cytosol)
   Genes: Asuc_0829

288. dTDPglucose 4,6-hydro-lyase (TDPGDH), EC 4.2.1.46
   dTDP-glucose -> H2O + 4,6-Dideoxy-4-oxo-dTDP-D-glucose  (cytosol)
   Genes: Asuc_0826

289. dTDP-4-dehydro-6-deoxy-D-glucose 3,5-epimerase (TDPDRE), EC 5.1.3.13
   4,6-Dideoxy-4-oxo-dTDP-D-glucose <-> dTDP-4-dehydro-6-deoxy-beta-L-mannose  (cytosol)
   Genes: Asuc_0832

290. dTDP-6-deoxy-L-mannose:NADP+ 4-oxidoreductase (TDPDRR), EC 1.1.1.133
   dTDP-6-deoxy-L-mannose + NADP+ <-> NADPH + dTDP-4-dehydro-6-deoxy-beta-L-mannose + H+  (cytosol)
   Genes: Asuc_0830

291. NADPH:oxidized-thioredoxin oxidoreductase (TRDR), EC 1.8.1.9
   NADP+ + Thioredoxin <-> Thioredoxin disulfide + NADPH + H+  (cytosol)
   Genes: Asuc_1590

292. RNA, EC 2.7.7.6
   0.81352 UTP + 0.88804 GTP + 7.4521 H2O + 0.60859 CTP + 7.4521 ATP -> RNA + 3.10504 Diphosphate + 6.65721 ADP + 6.65721 Orthophosphate + 9.76225 H+  (cytosol)
   Genes: (((Asuc_0040 or Asuc_0041) or Asuc_0484) or Asuc_1025) or Asuc_1834

293. (R)-4'-Phosphopantothenate:L-cysteine ligase (PPNCL2), EC 6.3.2.5
   CTP + L-Cysteine + D-4'-Phosphopantothenate -> Diphosphate + (R)-4'-Phosphopantothenoyl-L-cysteine + CMP  (cytosol)
   Genes: Asuc_0012

294. N-[(R)-4'-Phosphopantothenoyl]-L-cysteine carboxy-lyase (PPCDC), EC 4.1.1.36
   (R)-4'-Phosphopantothenoyl-L-cysteine -> Pantetheine 4'-phosphate + CO2  (cytosol)
   Genes: Asuc_0012

295. ATP:pantetheine-4'-phosphate adenylyltransferase (PTPATi), EC 2.7.7.3
   Pantetheine 4'-phosphate + ATP -> Diphosphate + Dephospho-CoA  (cytosol)
   Genes: Asuc_0675

296. ATP:dephospho-CoA 3'-phosphotransferase (DPCOAK), EC 2.7.1.24
   Dephospho-CoA + ATP -> ADP + CoA  (cytosol)
   Genes: Asuc_0609

297. ATP:3'-dephospho-CoA 5-triphospho-alpha-D-ribosyltransferase (TPRDCOAS), EC 2.4.2.52
   Dephospho-CoA + ATP -> 2'-(5-Triphosphoribosyl)-3'-dephospho-CoA + Adenine  (cytosol)
   Genes: Asuc_1198

298. N-(5'-Phospho-D-1'-ribulosylformimino)-5-amino-1-(5''-phospho-D-ribosyl)-4-imidazolecarboxamide + L-Glutamine <=> D-erythro-1-(Imidazol-4-yl)glycerol 3-phosphate + 1-(5'-Phosphoribosyl)-5-amino-4-imidazolecarboxamide + L-Glutamate (IG3PS), EC 2.4.2.-, 4.1.3.-, 4.3.2.
   N-(5'-Phospho-D-1'-ribulosylformimino)-5-amino-1-(5''-phospho-D-ribosyl)-4-imidazolecarboxamide + L-Glutamine -> L-Glutamate + D-erythro-1-(Imidazol-4-yl)glycerol 3-phosphate + 1-(5'-Phosphoribosyl)-5-amino-4-imidazolecarboxamide  (cytosol)
   Genes: Asuc_1766 or Asuc_1769

299. D-erythro-1-(Imidazol-4-yl)glycerol 3-phosphate hydro-lyase (IGPDH), EC 4.2.1.19
   D-erythro-1-(Imidazol-4-yl)glycerol 3-phosphate -> H2O + 3-(Imidazol-4-yl)-2-oxopropyl phosphate  (cytosol)
   Genes: Asuc_0634

300. Xanthosine-5'-phosphate:L-glutamine amido-ligase (AMP-forming) (GMPS2), EC 6.3.5.2
   Xanthosine 5'-phosphate + H2O + L-Glutamine + ATP -> L-Glutamate + GMP + AMP + Diphosphate  (cytosol)
   Genes: Asuc_0896

301. Guanosine 5'-monophosphate phosphohydrolase (NTD9), EC 3.1.3.5
   GMP + H2O -> Guanosine + Orthophosphate  (cytosol)
   Genes: Asuc_0562

302. Guanosine 3'-phosphate phosphohydrolase (3NTD9p), EC 3.1.3.6
   H2O + Guanosine 3'-phosphate <-> Guanosine + Orthophosphate  (cytosol)
   Genes: Asuc_0125

303. guanosine:phosphate alpha-D-ribosyltransferase (PUNP3), EC 2.4.2.1
   Guanosine + Orthophosphate -> Guanine + alpha-D-Ribose 1-phosphate  (cytosol)
   Genes: Asuc_0624

304. GMP:diphosphate 5-phospho-alpha-D-ribosyltransferase (GUAPRT), EC 2.4.2.22, 2.4.2.8
   Guanine + 5-Phospho-alpha-D-ribose 1-diphosphate -> GMP + Diphosphate  (cytosol)
   Genes: Asuc_0179 or Asuc_0811

305. ATP:GMP phosphotransferase (GK1), EC 2.7.4.8
   GMP + ATP -> ADP + GDP  (cytosol)
   Genes: Asuc_1026

306. Deoxyguanosine:orthophosphate ribosyltransferase (PUNP4), EC 2.4.2.1
   Deoxyguanosine + Orthophosphate <-> Guanine + 2-Deoxy-D-ribose 1-phosphate  (cytosol)
   Genes: Asuc_0624

307. Deoxyinosine:orthophosphate ribosyltransferase (PUNP6), EC 2.4.2.1
   Orthophosphate + Deoxyinosine <-> Hypoxanthine + 2-Deoxy-D-ribose 1-phosphate  (cytosol)
   Genes: Asuc_0624

308. IMP:diphosphate phospho-D-ribosyltransferase (HXPRT), EC 2.4.2.8
   Hypoxanthine + 5-Phospho-alpha-D-ribose 1-diphosphate -> Diphosphate + IMP  (cytosol)
   Genes: Asuc_0811

309. IMP:NAD+ oxidoreductase (IMPD), EC 1.1.1.205
   H2O + IMP + NAD+ <-> NADH + Xanthosine 5'-phosphate + H+  (cytosol)
   Genes: Asuc_0893

310. Xanthosine 5'-phosphate phosphohydrolase (XMPA), EC 3.1.3.5
   Xanthosine 5'-phosphate + H2O -> Xanthosine + Orthophosphate  (cytosol)
   Genes: Asuc_1925 or Asuc_0562

311. IMP:L-aspartate ligase (GDP-forming) (ADSS), EC 6.3.4.4
   GTP + L-Aspartate + IMP <-> N6-(1,2-Dicarboxyethyl)-AMP + Orthophosphate + GDP  (cytosol)
   Genes: Asuc_1830

312. D-arabinose-5-phosphate aldose-ketose-isomerase (A5PISO), EC 5.3.1.13
   D-Arabinose 5-phosphate <-> D-Ribulose 5-phosphate  (cytosol)
   Genes: Asuc_1671

313. 6-phospho-D-gluconate:NADP+ 2-oxidoreductase (decarboxylating) (GND), EC 1.1.1.44
   NADP+ + 6-Phospho-D-gluconate <-> NADPH + D-Ribulose 5-phosphate + CO2 + H+  (cytosol)
   Genes: Asuc_0232

314. D-Ribulose-5-phosphate 3-epimerase (RPE), EC 5.1.3.1
   D-Ribulose 5-phosphate <-> D-Xylulose 5-phosphate  (cytosol)
   Genes: Asuc_0218

315. XMP:pyrophosphate phosphoribosyltransferase (XPPT), EC 2.4.2.22
   Xanthine + 5-Phospho-alpha-D-ribose 1-diphosphate -> Xanthosine 5'-phosphate + Diphosphate  (cytosol)
   Genes: Asuc_0179

316. UMP:diphosphate phospho-alpha-D-ribosyltransferase (UPPRT), EC 2.4.2.9
   Uracil + 5-Phospho-alpha-D-ribose 1-diphosphate -> Diphosphate + UMP  (cytosol)
   Genes: Asuc_1771 or Asuc_0731

317. gamma-L-glutamyl-L-cysteinyl-glycine:spermidine ligase (ADP-forming) (GSPMDS), EC 6.3.1.8
   Spermidine + Glutathione + ATP -> Glutathionylspermidine + ADP + Orthophosphate  (cytosol)
   Genes: Asuc_0804

318. gamma-L-glutamyl-L-cysteinyl-glycine:spermidine amidase (GSPMDA), EC 3.5.1.78
   Glutathionylspermidine + H2O <-> Spermidine + Glutathione  (cytosol)
   Genes: Asuc_0804

319. glutathione:NADP+ oxidoreductase (GTHOr), EC 1.8.1.7
   2 Glutathione + NADP+ <-> NADPH + Glutathione disulfide + H+  (cytosol)
   Genes: Asuc_2024

320. RX:glutathione R-transferase (GTHST), EC 2.5.1.18
   Glutathione + RX <-> R-S-Glutathione + Halide  (cytosol)
   Genes: Asuc_1645 or Asuc_0187

321. (R)-S-Lactoylglutathione methylglyoxal-lyase (isomerizing) (LGTHL), EC 4.4.1.5
   Methylglyoxal + Glutathione -> (R)-S-Lactoylglutathione  (cytosol)
   Genes: Asuc_1808

322. (R)-S-Lactoylglutathione hydrolase (GLYOX), EC 3.1.2.6
   H2O + (R)-S-Lactoylglutathione -> Glutathione + (R)-Lactate  (cytosol)
   Genes: Asuc_1657 or Asuc_1187

323. glutathione gamma-glutamylaminopeptidase (GTHHR), EC 2.3.2.2, 3.4.19.13
   Glutathione + H2O -> L-Glutamate + Cys-Gly  (cytosol)
   Genes: Asuc_1161

324. S-(2-Hydroxyacyl)glutathione hydrolase (HGTH), EC 3.1.2.6
   H2O + S-(2-Hydroxyacyl)glutathione <-> Glutathione + 2-Hydroxy carboxylate  (cytosol)
   Genes: Asuc_1657 or Asuc_1187

325. (R)-lactate hydro-lyase (adding N-acetyl-D-glucosamine 6-phosphate (ACM6PH), EC 4.2.1.126
   (R)-Lactate + N-Acetyl-D-glucosamine 6-phosphate <-> H2O + N-Acetylmuramic acid 6-phosphate  (cytosol)
   Genes: Asuc_0257

326. dethiobiotin:sulfur sulfurtransferase (BTS5), EC 2.8.1.6
   2 e- + Dethiobiotin + Sulfur donor + 2 S-Adenosyl-L-methionine + 2 H+ -> 2 L-Methionine + 2 5'-Deoxyadenosine + Biotin  (cytosol)
   Genes: Asuc_1132

327. Biotin:apo-[acetyl-CoA:carbondioxide ligase (ADP-forming)] ligase (AMP-forming) (BTNCL), EC 6.3.4.15
   Apo-[acetyl-CoA:carbon-dioxide ligase (ADP-forming)] + Biotin + ATP -> AMP + Diphosphate + [Acetyl-CoA:carbon-dioxide ligase (ADP-forming)]  (cytosol)
   Genes: Asuc_0892

328. protein N6-(octanoyl)lysine:sulfur sulfurtransferase (BTS2), EC 2.8.1.8
   2 Sulfur donor + 2 S-Adenosyl-L-methionine + Protein N6-(octanoyl)lysine -> Protein N6-(lipoyl)lysine + 2 L-Methionine + 2 5'-Deoxyadenosine  (cytosol)
   Genes: Asuc_0703

329. protoporphyrinogen-IX:oxygen oxidoreductase (PPOX), EC 1.3.3.4
   3 Oxygen + Protoporphyrinogen IX -> Protoporphyrin + 3 Hydrogen peroxide  (cytosol)
   Genes: Asuc_0353

330. S-Adenosyl-L-methionine:uroporphyrin-III C-methyltransferase (SHCHD2), EC 1.3.1.76
   Precorrin 2 + NAD+ <-> NADH + Sirohydrochlorin + H+  (cytosol)
   Genes: Asuc_1691

331. S-Adenosyl-L-methionine:uroporphyrin-III C-methyltransferase (SHCHF), EC 4.99.1.4
   Siroheme + 2 H+ <-> Sirohydrochlorin + Fe2+  (cytosol)
   Genes: Asuc_1691

332. Fe(II):oxygen oxidoreductase (FERO), EC 1.16.3.1
   Oxygen + 4 Fe2+ + 4 H+ -> 4 Fe3+ + 2 H2O  (cytosol)
   Genes: Asuc_1607

333. Uroporphyrinogen-III carboxy-lyase (UPPDC1), EC 4.1.1.37
   Uroporphyrinogen III -> Coproporphyrinogen III + 4 CO2  (cytosol)
   Genes: Asuc_1982

334. oxaloacetate carboxy-lyase (pyruvate-forming) (OAADC), EC 4.1.1.3, 1.1.1.40
   Oxaloacetate -> CO2 + Pyruvate  (cytosol)
   Genes: ((Asuc_0301 or Asuc_0303) or Asuc_0302) or Asuc_0669

335. D-Mannitol-1-phosphate:NAD+ 5-oxidoreductase (M1PD), EC 1.1.1.17
   D-Mannitol 1-phosphate + NAD+ <-> NADH + D-Fructose 6-phosphate + H+  (cytosol)
   Genes: Asuc_0456 or Asuc_0371

336. ATP:D-fructose-6-phosphate 1-phosphotransferase (PFK), EC 2.7.1.11
   D-Fructose 6-phosphate + ATP -> ADP + D-Fructose 1,6-bisphosphate  (cytosol)
   Genes: Asuc_0687

337. D-Fructose-1,6-bisphosphate 1-phosphohydrolase (FBP), EC 3.1.3.11
   H2O + D-Fructose 1,6-bisphosphate -> D-Fructose 6-phosphate + Orthophosphate  (cytosol)
   Genes: Asuc_1073 or Asuc_0394

338. D-glucose-6-phosphate aldose-ketose-isomerase (PGI), EC 5.3.1.9
   D-Glucose 6-phosphate <-> D-Fructose 6-phosphate  (cytosol)
   Genes: Asuc_1425

339. D-mannose-6-phosphate aldose-ketose-isomerase (MAN6PI), EC 5.3.1.8
   D-Mannose 6-phosphate <-> D-Fructose 6-phosphate  (cytosol)
   Genes: Asuc_0934

340. 1-(5-phospho-D-ribosyl)-ATP:diphosphate phospho-alpha-D-ribosyl-transferase (ATPPRT), EC 2.4.2.17
   ATP + 5-Phospho-alpha-D-ribose 1-diphosphate -> Diphosphate + 1-(5-Phospho-D-ribosyl)-ATP  (cytosol)
   Genes: Asuc_0630

341. Phosphoribosyl-ATP pyrophosphohydrolase (PRATPP), EC 3.6.1.31
   1-(5-Phospho-D-ribosyl)-ATP + H2O -> Diphosphate + Phosphoribosyl-AMP  (cytosol)
   Genes: Asuc_1770

342. 1-(5-phospho-D-ribosyl)-AMP 1,6-hydrolase (PRAMPC), EC 3.5.4.19
   Phosphoribosyl-AMP + H2O -> 5-(5-Phospho-D-ribosylaminoformimino)-1-(5-phosphoribosyl)-imidazole-4-carboxamide  (cytosol)
   Genes: Asuc_1770

343. N-(5'-phospho-D-ribosylformimino)-5-amino-1- (5''-phospho-D-ribosyl)-4-imidazolecarboxamide ketol-isomerase (PRMICI), EC 5.3.1.16
   5-(5-Phospho-D-ribosylaminoformimino)-1-(5-phosphoribosyl)-imidazole-4-carboxamide <-> N-(5'-Phospho-D-1'-ribulosylformimino)-5-amino-1-(5''-phospho-D-ribosyl)-4-imidazolecarboxamide  (cytosol)
   Genes: Asuc_1768

344. 5-phospho-alpha-D-ribose 1-diphosphate:nicotinate ligase (ADP, diphosphate-forming) (NAMNPP), EC 6.3.4.21
   H2O + ATP + H+ + Nicotinate + 5-Phospho-alpha-D-ribose 1-diphosphate -> Diphosphate + ADP + Orthophosphate + Nicotinate D-ribonucleotide  (cytosol)
   Genes: Asuc_0639

345. ATP:nicotinamide-nucleotide adenylyltransferase (NNATr), EC 2.7.7.1
   ATP + Nicotinate D-ribonucleotide -> Deamino-NAD+ + Diphosphate  (cytosol)
   Genes: Asuc_0487

346. deamido-NAD+:ammonia ligase (AMP-forming) (NADS1), EC 6.3.1.5
   NH4+ + Deamino-NAD+ + ATP -> AMP + Diphosphate + NAD+  (cytosol)
   Genes: Asuc_0640

347. Nicotinate D-ribonucleotide phosphohydrolase (NICRNTA), EC 3.1.3.5
   H2O + Nicotinate D-ribonucleotide -> Orthophosphate + Nicotinate D-ribonucleoside  (cytosol)
   Genes: Asuc_1925

348. Nicotinate D-ribonucleoside:orthophosphate ribosyltransferase (NP1), EC 2.4.2.1
   Orthophosphate + Nicotinate D-ribonucleoside -> H+ + Nicotinate + alpha-D-Ribose 1-phosphate  (cytosol)
   Genes: Asuc_0624

349. Glycerol:NAD+ oxidoreductase (ALCD19), EC 1.1.1.1
   NAD+ + Glycerol <-> NADH + D-Glyceraldehyde + H+  (cytosol)
   Genes: Asuc_1955

350. CDP-diacylglycerol:L-serine 3-phosphatidyltransferase (PPSERS), EC 2.7.8.8
   L-Serine + CDP-diacylglycerol <-> Phosphatidylserine + CMP  (cytosol)
   Genes: Asuc_2007

351. Phsophatidyl-L-serine carboxy-lyase (PPSERDC), EC 4.1.1.65
   Phosphatidylserine -> CO2 + Phosphatidylethanolamine  (cytosol)
   Genes: Asuc_1327 or Asuc_0719

352. ammonia:ferricytochrome-c oxidoreductase (NTRIRfocyt), EC 1.7.2.2
   Nitrite + 6 Ferrocytochrome c + 6 H+ -> NH4+ + 2 H2O + 6 Ferricytochrome c  (cytosol)
   Genes: ((Asuc_0705 or Asuc_0704) or Asuc_0707) or Asuc_0706

353. 3-oxoacyl-[acyl-carrier-protein] synthase (n-C12:1) (3OAS121), EC 2.3.1.41
   Malonyl-[acyl-carrier protein] + cis-3-Decenoyl-[acyl-carrier protein] + H+ -> Acyl-carrier protein + CO2 + 3-oxo-cis-dodec-5-enoyl-[acyl-carrier protein]  (cytosol)
   Genes: Asuc_0888

354. 3-oxoacyl-[acyl-carrier-protein] reductase (n-C12:1) (3OAR121), EC 1.1.1.100
   NADPH + H+ + 3-oxo-cis-dodec-5-enoyl-[acyl-carrier protein] -> (R)-3-hydroxy-cis-dodec-5-enoyl-[acyl-carrier protein] + NADP+  (cytosol)
   Genes: Asuc_1624 or Asuc_2001

355. 3-hydroxyacyl-[acyl-carrier-protein] dehydratase (n-C12:1) (3HAD121), EC 4.2.1.59
   (R)-3-hydroxy-cis-dodec-5-enoyl-[acyl-carrier protein] -> Trans-3-cis-5-dodecenoyl-[acyl-carrier protein] + H2O  (cytosol)
   Genes: (Asuc_1895 or Asuc_1443) or ((Asuc_1443 or Asuc_1895) or Asuc_1926)

356. 3EAR121y, EC 1.3.1.9
   Trans-3-cis-5-dodecenoyl-[acyl-carrier protein] + NADPH + H+ -> Cis-dodec-5-enoyl-[acyl-carrier protein] (n-C12:1) + NADP+  (cytosol)
   Genes: Asuc_1067

357. 3-oxoacyl-[acyl-carrier-protein] synthase (n-C14:1) (3OAS141), EC 2.3.1.41
   Malonyl-[acyl-carrier protein] + Cis-dodec-5-enoyl-[acyl-carrier protein] (n-C12:1) + H+ -> Acyl-carrier protein + 3-oxo-cis-myristol-7-eoyl-[acyl-carrier protein] + CO2  (cytosol)
   Genes: Asuc_0888

358. 3-oxoacyl-[acyl-carrier-protein] reductase (n-C14:1) (3OAR141), EC 1.1.1.100
   NADPH + 3-oxo-cis-myristol-7-eoyl-[acyl-carrier protein] + H+ -> (R)-3-hydroxy-cis-myristol-7-eoyl-[acyl-carrier protein] + NADP+  (cytosol)
   Genes: Asuc_1624 or Asuc_2001

359. 3-hydroxyacyl-[acyl-carrier-protein] dehydratase (n-C14:1) (3HAD141), EC 4.2.1.59
   (R)-3-hydroxy-cis-myristol-7-eoyl-[acyl-carrier protein] -> Trans-3-cis-7-myristoleoyl-[acyl-carrier protein] + H2O  (cytosol)
   Genes: (Asuc_1895 or Asuc_1443) or ((Asuc_1443 or Asuc_1895) or Asuc_1926)

360. 3EAR141y, EC 1.3.1.9
   NADPH + Trans-3-cis-7-myristoleoyl-[acyl-carrier protein] + H+ -> NADP+ + Cis-tetradec-7-enoyl-[acyl-carrier protein] (n-C14:1)  (cytosol)
   Genes: Asuc_1067

361. 3-oxoacyl-[acyl-carrier-protein] synthase (n-C16:1) (3OAS161), EC 2.3.1.41
   Malonyl-[acyl-carrier protein] + Cis-tetradec-7-enoyl-[acyl-carrier protein] (n-C14:1) + H+ -> Acyl-carrier protein + CO2 + 3-oxo-cis-palm-9-eoyl-[acyl-carrier protein]  (cytosol)
   Genes: Asuc_0888

362. 3-oxoacyl-[acyl-carrier-protein] reductase (n-C16:1) (3OAR161), EC 1.1.1.100
   NADPH + H+ + 3-oxo-cis-palm-9-eoyl-[acyl-carrier protein] -> (R)-3-hydroxy-cis-palm-9-eoyl-[acyl-carrier protein] + NADP+  (cytosol)
   Genes: Asuc_1624 or Asuc_2001